TENT2 (PAP associated domain containing 4)
Signalling relations curated in SPIKE. Organism: Homo sapiens.

Downstream: TENT2 activates (+) MIR122 [Katoh 2009, PMID 19240131]